# TrpR regulon

Organism: Shewanella amazonensis SB2B
Source: RegPrecise 3
Regulator type: Transcription factor
Regulation mode: repressor
Size: 2 genes in 1 operons
Method: comparative genomics reconstruction; positions are relative to the first gene's start codon

Regulated operons:
Operon aroF-tyrA
  Site: TGTAATGGTGTAACATTACA at -104 (score 6.6)
  aroF (Sama_0893): 2-keto-3-deoxy-D-arabino-heptulosonate-7-phosphate synthase (EC 2.5.1.54)
  tyrA (Sama_0894): Chorismate mutase I (EC 5.4.99.5) / Cyclohexadienyl dehydrogenase (EC 1.3.1.12)(EC 1.3.1.43)

Biological process: Aromatic amino acid metabolism
Effector: Tryptophan
Regulator family: TrpR
Regulator locus tag: Sama_0902
Regulog: TrpR - Shewanellaceae
